Reaction: Ectoine + 2-Oxoglutarate + Oxygen <=> 5-Hydroxyectoine + Succinate + CO2
KEGG reaction R08050

## Equation
Ectoine + 2-Oxoglutarate + Oxygen <=> 5-Hydroxyectoine + Succinate + CO2

## Compounds
* Oxygen (C00007, O2)
* CO2 (C00011, CO2)
* 2-Oxoglutarate (C00026, C5H6O5)
* Succinate (C00042, C4H6O4)
* Ectoine (C06231, C6H10N2O2)
* 5-Hydroxyectoine (C16432, C6H10N2O3)

## Substrate-product pairs
* Ectoine / 5-Hydroxyectoine (RC00661)

## Pathways
* Glycine, serine and threonine metabolism (map00260)
* Metabolic pathways (map01100)
* Microbial metabolism in diverse environments (map01120)

## Enzymes
* ectoine hydroxylase (EC 1.14.11.55)

## Orthologs
* ectoine hydroxylase (ectD, K10674)

## Cross-references
* RHEA: 45743
